Subunit: TGM2
Organism: Homo sapiens

Complexes listed under this subunit:
TGM2-HD complex: TGM2, HTT [CORUM, Compleat; PMID 11442349]
TGM2 x6 [PDB; PDB:6a8p, PDB:4pyg, PDB:6kzb, PDB:1kv3, PDB:9bc3, PDB:3ly6]